ESAM: pathway-derived functional interactions
Reactome functional interaction network. Organism: Homo sapiens.

ESAM is functionally linked, without direction, to [same complex, shared input] SELPLG.